Drug: Edratide (USAN/INN)
KEGG drug D03957

Properties:
  Formula: C111H149N27O28
  Exact mass: 2308.1065
  Mol weight: 2309.53
  Type: Peptide
  Sequence: Gly Tyr Tyr Trp Ser Trp Ile Arg Gln Pro Pro Gly Lys Gly Glu Glu Trp Ile Gly

Efficacy:
  Immunomodulator

Comment:
  Treatment of systemic lupus erythematosus

Cross-references:
  CAS: 433922-67-9
  PubChem: 47205944
